Xlr4a (MGI:MGI:3574098)
Organism: Mus musculus
Type: Gene Ontology causal activity model

Annotated activities:
- Xlr4a acts causally upstream of or within dendritic spine organization [PMID 32113966]
- Xlr4a acts causally upstream of or within response to cocaine [PMID 32113966]
- Xlr4a acts causally upstream of or within dopamine secretion [PMID 32113966]
- Xlr4a has no recorded molecular function [GO_REF:0000015]